Uncharacterized protein YdiJ (ydiJ, b1687, UniProt P77748)

Organism: Escherichia coli K-12 MG1655
EC: 1.1.99.39
General function: UDP-N-acetylmuramate dehydrogenase activity

Gene Ontology:
Function: flavin adenine dinucleotide binding; iron-sulfur cluster binding; UDP-N-acetylmuramate dehydrogenase activity